CYP2G1P (Homo sapiens): relations recorded in Comparative Toxicogenomics Database

CYP2G1P is affected by propanal [PMID 26079696]; sodium arsenite [PMID 29301061].